Iron metabolism in the liver
The multifaceted role of ferroptosis in liver disease. Junyi Chen, et al. Cell Death Differ. 2022 Mar;29(3):467-480. PMC8901678, F3

Under iron-deficient conditions (left), the majority of iron is bound to transferrin (TF), which binds to the transferrin receptor 1 (TFR1) at the cell surface followed by receptor-mediated endocytosis, resulting in ferric iron being released from TF and reduction to ferrous iron by an lysosomal reductase such as STEAP3. The ferrous iron is then transported into the lysosomal membrane by DMT1 and TRPML1/2, where it becomes part of the labile iron pool in the cytosol. Labile iron can be stored in the iron-storage protein ferritin or used to synthesize heme and iron-sulfur clusters in the mitochondria or in the cytosol. Iron can also be exported from the cell by the body’s sole iron exporter, ferroportin (FPN). In addition, the IRE/IRP system regulates the expression of iron-related proteins such as TFR1, ferritin and FPN, upregulating TFR1 and DMT1 expression and downregulating FPN and FTH/FTL expression. During iron overload (right), hepcidin expression is upregulated by either the canonical bone morphogenetic protein (BMP)/SMAD pathway or by IL-6-pSTAT3 inflammatory signaling, which in turn limits iron absorption by increasing FPN degradation. In response to excess iron, BMP6, together with HJV, activates type 1 (Alk2/3)and type 2 (BMPR2, ACVR2A) BMP serine threonine kinase receptors to phosphorylate R-SMAD (receptor-activated SMAD), leading to activation of BMP/SMAD signaling pathway. High concentration of TF-Fe2 interact with TFR1, resulting in forming complex of TFR2/HJV/HFE to enhance the BMP/SMAD signaling in regulating hepcidin. TMPRSS6 inhibits BMP/SMAD signaling by cleaving HJV. The IRP system not only downregulates iron uptake-related genes such as TFR1 and DMT1 expression, it also upregulates FPN and FTH/FTL expression. IRP2 mediated by SKP1-CUL1 E3 ubiquitin ligase and NCOA4 are degraded, while IPR1 works as aconitase to convert citrate to isocitrate due to conformational change. RNF217 is a recently identified E3 ligase that regulates the degradation of FPN. Non-transferrin-bound iron (NTBI) enters hepatocytes through metal transporter proteins such as SLC39A14, and the increased iron can directly induce ferroptosis. ACVR2A, activin receptor type-2A; ALK, activin receptor-like kinase; BMP6, bone morphogenetic protein 6; BMPR2, bone morphogenetic protein receptor type 2; DMT1, divalent metal transporter 1; EPO, erythropoietin; ERFE, erythroferrone; ETC, electron transport chain; FBXL5, F-box/LRR-repeat protein 5; FPN, ferroportin; FTH, ferritin heavy chain; FTL, ferritin light chain; JAK, Janus kinase; LIP, labile iron pool; NCOA4, nuclear receptor coactivator 4; NTBI, non-transferrin-bound iron; HJV, hemojuvelin; IL-6, interleukin 6; IRE, iron-responsive elements; IRP, iron-regulatory proteins; SLC39A14, solute carrier family 39 member 14; SMAD4, SMAD family member 4; SMAD7, SMAD family member 7; STAT3, signal transducer and activator of transcription 3; STEAP3, six-transmembrane epithelial antigen of prostate 3; TCA cycle, tricarboxylic acid cycle; TFR1, transferrin receptor 1; TFR2, transferrin receptor 2; TMPRSS6, transmembrane protease serine 6; TRPML1/2, Mucolipin TRP channel 1/2;UTRs, untranslated regions.

Automatic matches of the figure's words to Homo sapiens gene names (unchecked): STEAP3, TF, MON1A, NCOA4, FTL, SLC25A37, SMAD4, EPO, ERFE, IL6, STAT3, HJV, HFE, TFR2, RNF217, BMP6, BMPR2, ACVR2A, SMAD7, TMPRSS6, FBXL5, SLC39A14
Automatic matches of the figure's words to Mus musculus gene names (unchecked): Steap3, Mon1a, Ncoa4, Slc25a37, Smad4, Epo, Erfe, Il6, Stat3, Hjv, Hfe, Tfr2, Rnf217, Bmp6, Bmpr2, Acvr2a, Smad7, Tmprss6, Fbxl5, Slc39a14
